MNXR193166: reaction in the MetaNetX namespace

Reaction: 17-hydroxy-1-oxo-2,3-seco-androstan-3-oic acid (MNXM150258) = 17beta-hydroxyandrostan-1,3-dione (MNXM150259) + H2O (WATER)
Mass and charge balanced.
Compounds:
- 17-hydroxy-1-oxo-2,3-seco-androstan-3-oic acid (MNXM150258; chebi:186751), C19H30O4, charge 0, SMILES CC(=O)[C@@]1(C)[C@H](CC(=O)O)CC[C@H]2[C@@H]3CC[C@H](O)[C@@]3(C)CC[C@@H]21
- 17beta-hydroxyandrostan-1,3-dione (MNXM150259; chebi:157749), C19H28O3, charge 0, SMILES C[C@]12CC[C@H]3[C@@H](CC[C@H]4CC(=O)CC(=O)[C@@]43C)[C@@H]1CC[C@@H]2O
- H2O (WATER; mnx:WATER), H2O, charge 0, SMILES [H]O[H]

The same reaction in each source database:
- MetaCyc RXN-21488: 17-hydroxyandrostan-1,3-dione + H2O => 17-hydroxy-1-oxo-2,3-secoandrostan-3-oate + H+
